Acetylene degradation pathway (EAWAG Biocatalysis/Biodegradation Database)

Acetylene is a highly flammable gas and forms explosive mixtures with air over an unusually wide range of concentrations (2 to 80%). Acetylene can polymerize exothermically, leading to deflagration. Acetylene is relatively nontoxic and has been used as an anesthetic. Inhalation of acetylene can be hazardous because of its action as a simple asphyxiant. Acetylene is also well known for its inhibitory properties and its interactions with microbial processes such as nitrogen fixation, nitrous oxide reduction, ammonium oxidation, methanogenesis and alkane oxidation.
Rhodococcus spp. can aerobically metabolize acetylene through reactions catalyzed by the enzyme acetylene hydratase (Kanner & Bartha, 1982), and Klebsiella penumonia can do the same using nitrogenase (Lowe et al., 1990). The strict anaerobe Pelobacter acetylenicus can also carry out the acetylene hydratase reaction (Rosner & Schink, 1982).
Organisms known to start this pathway: Klebsiella pneumoniae NCIB 12204; Pelobacter acetylenicus; Rhodococcus opacus; Rhodococcus rhodochrous; Rhodococcus sp..

Reactions in order from the starting compound:
1. Acetylene (C#C) + H2O => Acetaldehyde; catalysed by acetylene hydratase (EC 4.2.1.112); rule bt0020: terminal Alkyne to Aldehyde; reference: Kanner D, Bartha R. J Bacteriol (1982) 150(2): 989-92.
2. Acetylene (C#C) + reduced ferrodoxin + 2H+ + ATP + H2O => Ethylene (C=C) + oxidized ferrodoxin + ADP + Pi; catalysed by nitrogenase (EC 1.18.6.1); rule bt0070: Alkyne to Alkene; reference: Lowe DJ, Fisher K, Thorneley RN. Biochem J (1990) 272(3): 621-5.
3. Coenzyme A (CC(C)(COP(O)(=O)OP(O)(=O)OC[C@H]1O[C@H]([C@H](O)[C@@H]1OP(O)(O)=O)n1cnc2c(N)ncnc12)[C@@H](O)C(=O)NCCC(=O)NCCS) + Ethylene Oxide (C1CO1) + NAD+ => Acetyl-CoA (CC(=O)SCCNC(=O)CCNC(=O)C(O)C(C)(C)COP(O)(=O)OP(O)(=O)OCC1OC(C(O)C1OP(O)(O)=O)n1cnc2c(N)ncnc12) + NADH + H+; catalysed by epoxide dehydrogenase (EC 1.1.1.-); reference: Hartmans S, de Bont JA, Harder W. FEMS Microbiol Rev (1989) 5(3): 235-64.
4. Ethylene (C=C) + O2 + NADH + H+ => Ethylene Oxide (C1CO1) + NAD+ + H2O; catalysed by alkene monooxygenase (EC 1.14.13.69); rule bt0049: 1,2-Alkene to 1,2-Epoxide; reference: Small FJ, Ensign SA. J Biol Chem (1997) 272(40): 24913-20.
5. Ethylene Oxide (C1CO1) + H2O => Ethylene Glycol (OCCO); catalysed by epoxide hydrolase (EC 3.3.2.10); rule bt0050: Epoxide to Glycol; reference: Seidegard J, DePierre JW. Biochim Biophys Acta (1983) 695(3-4): 251-70.

Text map:
       Acetylene                          Acetylene
    Rhodococcus sp.                 Klebsiella pneumonia
   Rhodococcus opacus                    NCIB 12204
Rhodococcus rhodochrous                       |
Pelobacter acetylenicus                       |
           |                                  |
           | acetylene                        | nitrogenase
           | hydratase                        |
           |                                  |
           |                                  |
           v                                  v                           from the
      Acetaldehyde                         Ethylene  <---------- Tetrachloroethene Pathway
           |                                  |
           |                                  | alkene
           |                                  | monooxygenase
           v                                  |
     Intermediary                             v
      Metabolism                        Ethylene Oxide
        (KEGG)                                |
                                              |
                                              |
                               +--------------+--------------+
                               |                             |
                               | epoxide                     | epoxide
                               | hydrolase                   | dehydrogenase
                               |                             |
                               v                             v
                        Ethylene Glycol                  Acetyl-CoA
                               |                             |
                               |                             |
                               |                             |
                               v                             v
                         Intermediary                   Intermediary
                          Metabolism                     Metabolism
                            (KEGG)                         (KEGG)